# LHX1 protein (gene LHX1, UniProt A7Z015, BMDBP02337)

Organism: Bos taurus
Type: enzyme
General function: Involved in sequence-specific DNA binding

## Associated metabolites
Zinc